1-acyl-2-(5Z,8Z,11Z,14Z-eicosatetraenoyl)-sn-glycero-3-phosphocholine (cpd40536) in ModelSEED biochemistry

formula C29H49NO8PR, charge 0; SMILES *C(=O)OC[C@H](COP(=O)([O-])OCC[N+](C)(C)C)OC(=O)CCC/C=C\C/C=C\C/C=C\C/C=C\CCCCC

Synonyms: 1-acyl-2-(5Z,8Z,11Z,14Z)-eicosatetraenoylphosphatidylcholine; 1-acyl-2-(5Z,8Z,11Z,14Z)-icosatetraenoyl-sn-glycero-3-phosphocholine; 1-acyl-2-(5Z,8Z,11Z,14Z)-icosatetraenoylphosphatidylcholine; 1-acyl-2-arachidonoyl-sn-glycero-3-phosphocholine; 1-acyl-2-arachidonoyl-sn-phosphatidylcholine; a 1-acyl-2-arachidonoyl-sn-glycero-3-phosphocholine; a 1-acyl-2-arachidonoyl-phosphatidylcholine; a 2-arachidonoyl-PC

MetaCyc 2-arachidonoyl-PC; ChEBI 75063

Formed in:
- Arachidonyl-CoA + a 1-acyl-sn-glycero-3-phosphocholine <=> CoA + 1-acyl-2-(5Z,8Z,11Z,14Z-eicosatetraenoyl)-sn-glycero-3-phosphocholine (rxn50675)
- CDPcholine + an 1-acyl-2-arachidonoyl-sn-glycerol <=> CMP + H+ + 1-acyl-2-(5Z,8Z,11Z,14Z-eicosatetraenoyl)-sn-glycero-3-phosphocholine (rxn60317)
Consumed in:
- H2O + 1-acyl-2-(5Z,8Z,11Z,14Z-eicosatetraenoyl)-sn-glycero-3-phosphocholine <=> H+ + Arachidonate + a 1-acyl-sn-glycero-3-phosphocholine (rxn51222)
- H2O + 1-acyl-2-(5Z,8Z,11Z,14Z-eicosatetraenoyl)-sn-glycero-3-phosphocholine <=> H+ + Phosphocholine + an 1-acyl-2-arachidonoyl-sn-glycerol (rxn57438)
- H2O + 1-acyl-2-(5Z,8Z,11Z,14Z-eicosatetraenoyl)-sn-glycero-3-phosphocholine <=> H+ + Choline + a 1-acyl-2-(5Z,8Z,11Z,14Z)-eicosatetraenoyl-sn-glycero-3-phosphate (rxn59550)